Target: KRT222
Organism: Homo sapiens
Identifier: Q8N1A0
Protein name: Keratin-like protein KRT222

Regulation collected from pathway and interaction resources:
- E2F4 (Transcription factor E2F4) regulates transcription of KRT222 [HTRIdb; PMID 17531812]

Intercellular roles and location: intracellular